One subsystem of OptFlux repository model iAK692, a genome-scale metabolic model of an organism that the file does not name: 1 reaction and 2 genes.

1. SP0579, EC 2.5.1.18
   reduced-glutathione + R-X → R-S-glutathione + H-X  (cytosol)
   Genes: SPLC1_S550970 or SPLC1_S100530

Subsystem: glutathione-mediated detoxification